Relations of Homo sapiens SUPT6H in PhosphoSitePlus, through Pathway Commons

SUPT6H has its phosphorylation controlled by CDK2 [PMID 18669648, 18847512, 20068231, 20363803, 21712546, 21857030 and 10 more].